EC 3.4.23.1: pepsin A (BRENDA) (part 3 of 5)
Reaction: Preferential cleavage: hydrophobic, preferably aromatic, residues in P1 and P1' positions. Cleaves Phe1-/-Val, Gln4-/-His, Glu13-/-Ala, Ala14-/-Leu, Leu15-/-Tyr, Tyr16-/-Leu, Gly23-/-Phe, Phe24-/-Phe and Phe25-/-Tyr bonds in the B chain of insulin
Purification in Sus scrofa: expressed in Escherichia coli [Shintani 1997]; affinity chromatography of pepsin and pepsinogen using immobilized ligands derived from the specific substrate for this enzyme, optimum conditions of an interaction of the enzyme and its zymogen with immobilized ligands derived from the enzyme substrate: N-acetyl-L-Phe-3,5-diiodo-L-tyrosine [Frydlova 2004]; commercial preparation [Filuszova 2009, Dee 2010, Dee 2009, Emmambux 2009, de Luis 2010, Benjakul 2010]; Sephadex G-100 gel filtration [Li 2018]; Ni-NTA column chromatography and Superdex S200 gel filtration [Xiang 2016]
Renaturation in Sus scrofa: acid refolded pepsin has secondary and tertiary structures intermediate between the alkaline denatured and native forms but is thermodynamically stable relative to the native state. The acid refolded state of pepsin is dependent on the protein concentration during refolding. Both the secondary and tertiary structures of concentrated-refolded pepsin are native-like, in contrast to the intermediate nature of acid refolded pepsin, refolded under dilute concentration. Despite a native-like conformation, concentrated-refolded pepsin is more stable and has substantially reduced activity compared to that of the native state, suggesting that the protein is misfolded. It is proposed that the stable but misfolded, acid-refolded states are evidence that pepsin in its native conformation is metastable [Dee 2006]; alkaline denatured pepsin [Dee 2010]
Application in Sus scrofa: nutrition (modification of the substrate specificity of porcine pepsin for the enzymatic production of bovine hide gelatin, The mutant enzyme F111T/L112F can potentially enhance the rate of solubilization of bovine hide collagen under conditions mild enough to maintain the triple helix structure and hence minimize the rate of subsequent denaturation and proteolytic cleavage) [Galea 2000]; synthesis (comparison of hydrolysis kinetics of hemoglobin after immobilization of enzyme on aluminium oxide and on 2-ethanolamine-O-phosphate-modified acidic alumina. Modified alumina results in comparatively less adsorption of peptides and complete adsorption of heme) [Ticu 2004]; medicine (for elucidation and diagnosis of the allergic potential of egg white ovomucoid, the combination of digestibility studies by simulated gastric fluid and human IgE-binding experiments is useful) [Takagi 2005]; food industry (treatment with pepsin at pH 4.0 results in lowering the (pseudo)peroxidase activity of metmyoglobin both at physiological pH and at meat pH, leading to strongly enhanced prooxidative effect of mildly proteolyzed metmyoglobin on lipid oxidation) [Carlsen 2004]; nutrition (treatment with pepsin at pH 4.0 results in lowering the (pseudo)peroxidase activity of metmyoglobin both at physiological pH and at meat pH, leading to strongly enhanced prooxidative effect of mildly proteolyzed metmyoglobin on lipid oxidation) [Carlsen 2004]; medicine (correlation of protein allergen digestion in simulated gastric fluid with that in actual gastric fluid. Digestion of peanut allergen Ara h 1 with pepsin and porcine gastric fluid results in virtually identical hydrolysis patterns) [Kopper 2004]; nutrition (role for proteolysis in killing of bacteria. Addition of enzyme alone or in gastric juice at pH 3.5 reduces viability of suspensions of Escherichia coli 690 and K-12 by 100% after 100 min incubation. With Helicobacter pylori, viable counts decrease by 50% after 20 min) [Zhu 2006]; food industry (the porcine pepsin digests of cheese whey at a specific acidic pH have the potential to be used as natural food preservatives due to the presence of the three peptides with antibacterial activity against Bacillus subtilis (lactoferrin f(20-30) and beta-lactoglobulin f(14-22)) and Escherichia coli (beta-lactoglobulin f(82-103))) [Elbarbary 2019]
Names used in Sus scrofa: pepsin A [Filuszova 2009, Dee 2010, Dee 2009]; pepsin [Emmambux 2009, de Luis 2010, Benjakul 2010, Dee 2011, Qian 2017, Luo 2018, Li 2018, Ying 2015, Li 2016, He 2016, Qian 2016, Mune Mune 2017, Elbarbary 2019, Gtari 2017, Wang 2017, Zeng 2015, Li 2015]; pepsinogen A [Xiang 2016]
Organic Solvent Stability in Sus scrofa: Methanol aqueous methanol cryosolvents: no deleterious effect [Dunn 1984]

Protein in Micropterus salmoides: studied in [Miura 2015]; A0A125SQG8, A0A125SQG9 (A0A125SQG8: largemouth bass; A0A125SQG9: largemouth bass) [Miura 2016]
Natural substrates and products in Micropterus salmoides: the enzyme prefers both hydrophobic/aromatic residues and charged residues at the P'1 sites of substrates. Pepsin A1 does not prefer some hydrophobic residues such as Leu, Val, Ala and Met [Miura 2016]; the enzyme prefers both hydrophobic/aromatic residues and charged residues at the P'1 sites of substrates. Pepsin A2 does not prefer some hydrophobic residues such as Leu, Val, Ala and Met [Miura 2016]
Substrates and products in Micropterus salmoides: Hemoglobin + H2O -> ? [Miura 2015]; oxidized insulin B chain + H2O -> FVNQHLCGSHLVEAL + YLVCGERGFFYTPKA (the cleavage specificities clarified with oxidized insulin B chain are restricted to a few bonds consisting of hydrophobic/aromatic residues, such as the Leu15-Tyr16, Phe24-Phe25 and Phe25-Tyr26 bonds) [Miura 2015]; Substance P + H2O -> ? (RPKPQQFFGLM) [Miura 2015]; KPAEFFRL + H2O -> KPAEF + FRL [Miura 2016]; KPAEFIRL + H2O -> KPAEF + IRL [Miura 2016]; KPAEFIRL + H2O -> KPAEF + IRL (best substrate for pepsin A1) [Miura 2016]; KPAEFRRL + H2O -> KPAEF + RRL [Miura 2016]; KPAEFWRL + H2O -> KPAEF + WRL [Miura 2016]; KPAEFWRL + H2O -> KPAEF + WRL (best substrate for pepsin A2) [Miura 2016]
Inhibitors (-) in Micropterus salmoides: pepstatin [Miura 2015]
KM in Micropterus salmoides: 0.02 mM for hemoglobin (isoform PG2-2, at pH 3.0 and 37°C) [Miura 2015]; 0.0344 mM for Substance P (isoform PG2-2, at pH 3.0 and 37°C) [Miura 2015]; 0.039 mM for hemoglobin (isoform PG1-1, at pH 3.0 and 37°C) [Miura 2015]; 0.698 mM for Substance P (isoform PG1-1, at pH 3.0 and 37°C) [Miura 2015]; 0.05 mM for KPAEFFRL (pepsin A1, at pH 4.0 and 30°C) [Miura 2016]; 0.08 mM for KPAEFFRL (pepsin A1, at pH 4.0 and 37°C) [Miura 2016]; 0.1 mM for KPAEFFRL (pepsin A2, at pH 4.0 and 10°C) [Miura 2016]; 0.11 mM for KPAEFFRL (pepsin A2, at pH 4.0 and 20°C) [Miura 2016]; 0.12 mM for KPAEFFRL (pepsin A2, at pH 4.0 and 30°C) [Miura 2016]; 0.13 mM for KPAEFFRL (pepsin A1, at pH 4.0 and 45°C) [Miura 2016]; 0.14 mM for KPAEFFRL (pepsin A2, at pH 4.0 and 37°C) [Miura 2016]; 0.2 mM for KPAEFFRL (pepsin A1, at pH 4.0 and 20°C) [Miura 2016]; 0.24 mM for KPAEFFRL (pepsin A2, at pH 4.0 and 45°C) [Miura 2016]; 0.3 mM for KPAEFFRL (pepsin A1, at pH 4.0 and 10°C) [Miura 2016]
kcat in Micropterus salmoides: 38.8 s-1 for Substance P (isoform PG2-2, at pH 3.0 and 37°C) [Miura 2015]; 52.7 s-1 for hemoglobin (isoform PG1-1, at pH 3.0 and 37°C) [Miura 2015]; 61 s-1 for Substance P (isoform PG1-1, at pH 3.0 and 37°C) [Miura 2015]; 62.9 s-1 for hemoglobin (isoform PG2-2, at pH 3.0 and 37°C) [Miura 2015]; 4.69 s-1 for KPAEFFRL (pepsin A1, at pH 4.0 and 10°C) [Miura 2016]; 4.92 s-1 for KPAEFFRL (pepsin A1, at pH 4.0 and 20°C) [Miura 2016]; 8.19 s-1 for KPAEFFRL (pepsin A1, at pH 4.0 and 30°C) [Miura 2016]; 18.6 s-1 for KPAEFFRL (pepsin A1, at pH 4.0 and 37°C) [Miura 2016]; 18.7 s-1 for KPAEFFRL (pepsin A2, at pH 4.0 and 10°C) [Miura 2016]; 28.9 s-1 for KPAEFFRL (pepsin A2, at pH 4.0 and 20°C) [Miura 2016]; 36.5 s-1 for KPAEFFRL (pepsin A1, at pH 4.0 and 45°C) [Miura 2016]; 74.7 s-1 for KPAEFFRL (pepsin A2, at pH 4.0 and 30°C) [Miura 2016]; 139.2 s-1 for KPAEFFRL (pepsin A2, at pH 4.0 and 37°C) [Miura 2016]; 215.5 s-1 for KPAEFFRL (pepsin A2, at pH 4.0 and 45°C) [Miura 2016]
kcat/KM in Micropterus salmoides: 91 mM-1 s-1 for Substance P (isoform PG1-1, at pH 3.0 and 37°C) [Miura 2015]; 1140 mM-1 s-1 for Substance P (isoform PG2-2, at pH 3.0 and 37°C) [Miura 2015]; 1600 mM-1 s-1 for hemoglobin (isoform PG1-1, at pH 3.0 and 37°C) [Miura 2015]; 3500 mM-1 s-1 for hemoglobin (isoform PG2-2, at pH 3.0 and 37°C) [Miura 2015]; 19.9 mM-1 s-1 for KPAEFFRL (pepsin A1, at pH 4.0 and 10°C) [Miura 2016]; 36.8 mM-1 s-1 for KPAEFFRL (pepsin A1, at pH 4.0 and 20°C) [Miura 2016]; 164.6 mM-1 s-1 for KPAEFFRL (pepsin A1, at pH 4.0 and 30°C) [Miura 2016]; 218.5 mM-1 s-1 for KPAEFFRL (pepsin A2, at pH 4.0 and 10°C) [Miura 2016]; 251.3 mM-1 s-1 for KPAEFFRL (pepsin A1, at pH 4.0 and 37°C) [Miura 2016]; 283 mM-1 s-1 for KPAEFFRL (pepsin A2, at pH 4.0 and 20°C) [Miura 2016]; 286.3 mM-1 s-1 for KPAEFFRL (pepsin A1, at pH 4.0 and 45°C) [Miura 2016]; 604.8 mM-1 s-1 for KPAEFFRL (pepsin A2, at pH 4.0 and 30°C) [Miura 2016]; 959.9 mM-1 s-1 for KPAEFFRL (pepsin A2, at pH 4.0 and 45°C) [Miura 2016]; 999.6 mM-1 s-1 for KPAEFFRL (pepsin A2, at pH 4.0 and 37°C) [Miura 2016]
Source tissue in Micropterus salmoides: gastric mucosa [Miura 2015]
Subunits in Micropterus salmoides: x * 39000, isoform PG1-1, SDS-PAGE [Miura 2015]; x * 41000, isoform PG2-2, SDS-PAGE [Miura 2015]
pH optimum in Micropterus salmoides: 1.5 (isoform PG1-1, for hemoglobin digestion) [Miura 2015]; 2 (isoform PG2-2, for hemoglobin digestion) [Miura 2015]
pH range in Micropterus salmoides: 1.5-3.5 (highly active between pH 1.5-3.5) [Miura 2015]
Temperature optimum in Micropterus salmoides: 40 °C (isoform PG2-2) [Miura 2015]; 50 °C (isoform PG1-1) [Miura 2015]
pH stability in Micropterus salmoides: 2 (at pH 2.0 and 14°C, isoform PG1-1 and PG2-2 are converted through intermediate forms into their respective pepsins. While the intermediate form of PG1-1 is rather stable, as the enzyme remained in that form for more than 60 min, the intermediate form of PG2-2 is converted to pepsin rapidly) [Miura 2015]
Purification in Micropterus salmoides: DEAE Sephacel column chromatography, Sephadex G-100 gel filtration, and Mono Q column chromatography [Miura 2015]
Names used in Micropterus salmoides: PG1-1 (isoform) [Miura 2015]; PG2-2 (isoform) [Miura 2015]; pepsin A1 [Miura 2016]; pepsin A2 [Miura 2016]; PG1 [Miura 2016]; PG2 [Miura 2016]

Protein in Homo sapiens: studied in [Ryle 1984, Seijffers 1964, Roberts 1978, Pohl 1984, Athauda 1989, Fujinaga 1995, Ruenwongsa 1975, Athauda 2003, Kageyama 2004, Kageyama 2010, Filuszova 2009, Johnston 2018, Petersen 2018]
Substrates and products in Homo sapiens: Hemoglobin + H2O -> ? (bovine) [Seijffers 1964]; Hemoglobin + H2O -> ? [Athauda 1989, Ruenwongsa 1975, Kageyama 2010]; ovalbumin + H2O -> ? [Athauda 1989]; N,N-dimethyl-casein + H2O -> ? [Ruenwongsa 1975]; Oxidized insulin B-chain + H2O -> ? [Athauda 2003]; Ribonuclease + H2O -> ? (reduced and carboxymethylated ribonuclease A) [Athauda 2003]; preference for hydrophobic and aromatic residues at P1 site of substrate [Kageyama 2004]; AFPLEFEREL + H2O -> AFPLEF + EREL [Kageyama 2010]; AFPLEFFREL + H2O -> AFPLEF + FREL [Kageyama 2010]; AFPLEFIREL + H2O -> AFPLEF + IREL [Kageyama 2010]; dynorphin A (1-7) + H2O -> ? [Kageyama 2010]; HPHLSFMAI + H2O -> HPHLSF + Met-Ala-Ile + ? (best substrate) [Kageyama 2010]; KPAEFFRL + H2O -> KPAEF + FRL [Kageyama 2010]; KYSSWYVAL + H2O -> KYSSW + YVAL [Kageyama 2010]; pepsin A strongly prefers a hydrophobic/aromatic residue at P1 in any type of peptide [Kageyama 2010]; NT/NMN (142-151) + H2O -> KIPYIL + KRQL [Kageyama 2010]; POMC (165-174) + H2O -> AFPLE + FKREL [Kageyama 2010]; substance P + H2O -> RPKPQQF + FGLM [Kageyama 2010]; Hemoglobin + H2O -> ? (product: TCA-soluble peptides) [Filuszova 2009]; amino acids set free by pepsin include tryptophan and phenylalanine. Aromatic amino acids are preferentially exposed and released by the enzyme [Petersen 2018]; serum albumin + H2O -> ? [Petersen 2018]
Inhibitors (-) in Homo sapiens: 1,2-epoxy-3-(4-nitrophenoxy)propane [Ryle 1984, Athauda 1989, Ruenwongsa 1975]; diazoketones [Ryle 1984]; pepstatin [Ryle 1984, Athauda 1989]; Val-D-Leu-Pro-Phe-Phe-Val-D-Leu [Pohl 1984]; Diazoacetyl-DL-norleucine methyl ester (presence of Cu2+) [Athauda 1989]; p-bromophenylacyl bromide [Ruenwongsa 1975]; alpha2-Macroglobulin (activity towards reduced and carboxymethylated ribonuclease A is significantly inhibited at pH 5.5, the activity towards a peptide substrate, oxidized insulin B-chain, is scarcely inhibited) [Athauda 2003]; pepstatin A [Kageyama 2010, Filuszova 2009]; Val-D-Leu-Pro-Phe-Phe-Val-D-Leu (competitive) [Filuszova 2009]
KM in Homo sapiens: 0.029 mM for POMC (165-174) (in 0.2 M sodium formate buffer, pH 4.0, at 37°C) [Kageyama 2010]; 0.079 mM for AFPLEFIREL (in 0.2 M sodium formate buffer, pH 4.0, at 37°C) [Kageyama 2010]; 0.084 mM for AFPLEFFREL (in 0.2 M sodium formate buffer, pH 4.0, at 37°C) [Kageyama 2010]; 0.3 mM for AFPLEFEREL (in 0.2 M sodium formate buffer, pH 4.0, at 37°C) [Kageyama 2010]
kcat in Homo sapiens: 2.7 s-1 for POMC (165-174) (in 0.2 M sodium formate buffer, pH 4.0, at 37°C) [Kageyama 2010]; 8.9 s-1 for AFPLEFEREL (in 0.2 M sodium formate buffer, pH 4.0, at 37°C) [Kageyama 2010]; 56 s-1 for AFPLEFIREL (in 0.2 M sodium formate buffer, pH 4.0, at 37°C) [Kageyama 2010]; 85 s-1 for AFPLEFFREL (in 0.2 M sodium formate buffer, pH 4.0, at 37°C) [Kageyama 2010]
kcat/KM in Homo sapiens: 29 mM-1 s-1 for AFPLEFEREL (in 0.2 M sodium formate buffer, pH 4.0, at 37°C) [Kageyama 2010]; 93 mM-1 s-1 for POMC (165-174) (in 0.2 M sodium formate buffer, pH 4.0, at 37°C) [Kageyama 2010]; 730 mM-1 s-1 for AFPLEFIREL (in 0.2 M sodium formate buffer, pH 4.0, at 37°C) [Kageyama 2010]; 1000 mM-1 s-1 for AFPLEFFREL (in 0.2 M sodium formate buffer, pH 4.0, at 37°C) [Kageyama 2010]
Source tissue in Homo sapiens: gastric juice [Roberts 1978, Filuszova 2009]; seminal plasma [Ruenwongsa 1975]; secretions from the trachea, lung, nose, sinus, middle ear, and exhaled breath condensate [Johnston 2018]; saliva [Johnston 2018]; sputum [Johnston 2018]
Variants in Homo sapiens: L291S (replacement of a pepsin A-specific residue by a chymosin-specific one. Decrease in hydrolysis of peptides with hydrophobic/aromatic residues at P1 site, increase in hydrolysis of peptides with charged residues at P1) [Kageyama 2004]; L291S/L298Q (replacement of a pepsin A-specific residue by a chymosin-specific one. Decrease in hydrolysis of peptides with hydrophobic/aromatic residues at P1 site, increase in hydrolysis of peptides with charged residues at P1) [Kageyama 2004]; L298Q (replacement of a pepsin A-specific residue by a chymosin-specific one. Decrease in hydrolysis of peptides with hydrophobic/aromatic residues at P1 site, increase in hydrolysis of peptides with charged residues at P1) [Kageyama 2004]; M289D (replacement of a pepsin A-specific residue by a chymosin-specific one. Decrease in hydrolysis of peptides with hydrophobic/aromatic residues at P1 site, increase in hydrolysis of peptides with charged residues at P1) [Kageyama 2004]
Molecular weight in Homo sapiens: 35000 Da (gel filtration, SDS-PAGE) [Ruenwongsa 1975]
pH optimum in Homo sapiens: 2 [Athauda 1989, Petersen 2018]
pH range in Homo sapiens: 2-5 (with serum albumin as a substrate, the enzyme retains 70% of its activity at pH 4.0 and almost 40% at pH 5.0) [Petersen 2018]
Temperature optimum in Homo sapiens: 37 °C (assay at) [Ryle 1984]; 42 °C (assay at) [Ryle 1984]
Purification in Homo sapiens: binding to immobilized inhibitor Val-D-Leu-Pro-Phe-Phe-Val-D-Leu [Filuszova 2009]
Application in Homo sapiens: medicine (the enzyme is a biomarker of gastric reflux into the esophagus, airways, and lungs) [Johnston 2018]
Names used in Homo sapiens: pepsin A [Filuszova 2009]; pepsin [Johnston 2018, Petersen 2018]

Protein in Gallus gallus: studied in [Fruton 1971, Donta 1970, Bohak 1969, Bannister 1972, Green 1973, Pohl 1984, El-Shamei 1990, Gouda 1990]
Natural substrates and products in Gallus gallus: Proteins + H2O -> ? (enzyme formed from pepsinogen A, agent of gastric digestion in mammals and birds) [Fruton 1971]; Proteins + H2O -> ? (preferential cleavage: Phe-, Leu-) [Fruton 1971]
Substrates and products in Gallus gallus: benzyloxycarbonyl-His-Phe(NO2)-beta-phenyl-L-lactyl-O-methyl ester + H2O -> benzyloxycarbonyl-His-Phe(NO2) + phenyl-L-lactyl-O-methyl ester [Fruton 1971]; Hemoglobin + H2O -> ? [Fruton 1971, Bohak 1969]; transpeptidation reactions [Fruton 1971]; absolute requirement for L-enantiomer in both the X and Y position of substrate [Fruton 1971]; condensation reaction: pH 4, high substrate concentrations, oligopeptides converted to polymeric products [Fruton 1971]; side chain specificity [Fruton 1971]; organic sulfites [Fruton 1971]; acetyl-L-phenylalanyl-L-diiodotyrosine + H2O -> acetyl-L-phenylalanine + L-diiodotyrosine (low activity) [Bohak 1969]; bis-phenyl sulfite + H2O -> ? [Green 1973]; casein + H2O -> ? [El-Shamei 1990, Gouda 1990]
Inhibitors (-) in Gallus gallus: amylopectin sulfate [Fruton 1971]; Bis-(beta-chloroethyl)sulfide [Fruton 1971]; I2 [Fruton 1971]; imidazole (hemoglobin hydrolysis inhibited, cleavage of small synthetic peptide and ester substrates enhanced) [Fruton 1971]; KCN (similar effect as with imidazole, hemoglobin hydrolysis inhibited, cleavage of small synthetic peptide and ester substrates enhanced) [Fruton 1971]; diazoketones; ketenes [Fruton 1971]; N-bromosuccinimide [Fruton 1971]; p-bromophenylacyl bromide [Fruton 1971]; peptides (29 amino acid peptide liberated in activation of pepsinogen) [Fruton 1971]; poly-L-lysine [Fruton 1971]; Tetranitromethane (similar effect as with imidazole, haemoglobin hydrolysis inhibited, cleavage of small synthetic peptide and ester substrates enhanced) [Fruton 1971]; Val-D-Leu-Pro-Phe-Phe-Val-D-Leu [Pohl 1984]
KM in Gallus gallus: 0.76 mM for casein (B) [Gouda 1990]; 1.05 mM for casein (A) [Gouda 1990]
Source tissue in Gallus gallus: stomach [Fruton 1971, Green 1973]; forestomach [Bohak 1969, El-Shamei 1990, Gouda 1990]
Post-translational modification in Gallus gallus: side-chain modification (glycoprotein) [Bohak 1969, Green 1973]
Molecular weight in Gallus gallus: 43000 Da (high-speed sedimentation to equilibrium) [Donta 1970]; 35000 Da (gel filtration) [Bohak 1969]; 34000 Da (gel filtration, analytical ultracentrifugation) [Green 1973]
pH optimum in Gallus gallus: 2 [Fruton 1971]; 3.5 [Fruton 1971]; 2.8 [Bohak 1969]
pH range in Gallus gallus: 1.5-4.5 (pH 1.5: about 90% of maximum activity, pH 4.5: about 35% of maximum activity) [Bohak 1969]; 1.6-2.2 [Gouda 1990]
Temperature optimum in Gallus gallus: 37 °C (assay at) [Fruton 1971]; 50-65 °C [Gouda 1990]
Temperature range in Gallus gallus: 30-80 °C [Gouda 1990]
pH stability in Gallus gallus: 7 [Donta 1970]; 8 (below) [Bohak 1969]; 7 (below) [Green 1973]
Storage in Gallus gallus: -20°C, dialyzed [Green 1973]

Protein in Oncorhynchus mykiss: rainbow trout [Wald 2016]
Substrates and products in Oncorhynchus mykiss: Acid-denatured hemoglobin + H2O -> ? [Wald 2016]
Inhibitors (-) in Oncorhynchus mykiss: not inhibited by EDTA, E-64, leupeptin, 4-(2-aminoethyl)benzenesulfonyl fluoride or aprotinin [Wald 2016]; pepstatin A [Wald 2016]
KM in Oncorhynchus mykiss: 0.0000079 mM for Acid-denatured hemoglobin (isoform P-III, at pH 2.0 and 37°C) [Wald 2016]; 0.000013 mM for Acid-denatured hemoglobin (isoform P-II, at pH 2.0 and 37°C) [Wald 2016]; 0.000028 mM for Acid-denatured hemoglobin (isoform P-I, at pH 2.0 and 37°C) [Wald 2016]
kcat in Oncorhynchus mykiss: 5.43 s-1 for Acid-denatured hemoglobin (isoform P-I, at pH 2.0 and 37°C) [Wald 2016]; 8.37 s-1 for Acid-denatured hemoglobin (isoform P-II, at pH 2.0 and 37°C) [Wald 2016]; 19.1 s-1 for Acid-denatured hemoglobin (isoform P-III, at pH 2.0 and 37°C) [Wald 2016]
kcat/KM in Oncorhynchus mykiss: 190000 mM-1 s-1 for Acid-denatured hemoglobin (isoform P-I, at pH 2.0 and 37°C) [Wald 2016]; 640000 mM-1 s-1 for Acid-denatured hemoglobin (isoform P-II, at pH 2.0 and 37°C) [Wald 2016]; 2400000 mM-1 s-1 for Acid-denatured hemoglobin (isoform P-III, at pH 2.0 and 37°C) [Wald 2016]
Source tissue in Oncorhynchus mykiss: stomach [Wald 2016]
Subunits in Oncorhynchus mykiss: x * 35000, isoform P-II, SDS-PAGE [Wald 2016]; x * 37000, isoform P-Ia, SDS-PAGE [Wald 2016]; x * 37000, isoform P-Ib, SDS-PAGE [Wald 2016]; x * 37000, isoform P-III, SDS-PAGE [Wald 2016]
pH optimum in Oncorhynchus mykiss: 2.5 (isoforms P-II and P-III) [Wald 2016]; 3 (isoform P-I) [Wald 2016]
pH range in Oncorhynchus mykiss: 1-6 (trout pepsins exhibit the highest enzyme activity at pH 3.0 (isoform P-I) and 2.5 (isoforms P-II and P-III); P-I shows a broad optimum in the pH range from 1.5 to 4.0, while the optima for P-II and III are restricted to the pH range from 2.0 to 3.0.at pH 4.0. Isoform P-I retains 94% activity, while isoforms P-II 72 and P-III have 65% activity. All three isoforms show residual activity of about 20% at pH 6.0) [Wald 2016]
Temperature optimum in Oncorhynchus mykiss: 30 °C (isoforms P-II and P-III) [Wald 2016]; 40 °C (isoform P-I) [Wald 2016]
pI in Oncorhynchus mykiss: 3.7 (isoform P-IIIa, isoelectric focusing) [Wald 2016]; 3.8 (isoform P-IIIb, isoelectric focusing) [Wald 2016]; 4 (isoform P-Ia, isoelectric focusing) [Wald 2016]; 4 (isoform P-Ib, isoelectric focusing) [Wald 2016]; 4 (isoform P-IIIc, isoelectric focusing) [Wald 2016]; 4.2 (isoform P-IIId, isoelectric focusing) [Wald 2016]; 5.9 (isoform P-II, isoelectric focusing) [Wald 2016]
Purification in Oncorhynchus mykiss: ammonium sulfate precipitation, DEAE Sepharose column chromatography and Superdex G75 gel filtration [Wald 2016]
Names used in Oncorhynchus mykiss: P-Ia (isoform) [Wald 2016]; P-Ib (isoform) [Wald 2016]; P-II (isoform) [Wald 2016]; P-III (isoform) [Wald 2016]

References:
[Fruton 1971] Fruton, J.S. Pepsin (1971), The Enzymes, 3rd Ed. (Boyer, P. D. , ed. ), 3, 119-164.
[Ryle 1984] Ryle, A.P. Pepsins, gastricsins and their zymogens (1984), Methods Enzym. Anal. , 3rd Ed. (Bergmeyer, H. U. , ed. ), 5, 228-238.
[Dunn 1984] Dunn, B.M.; Fink, A.L. Cryoenzymology of porcine pepsin (1984), Biochemistry, 23, 5241-5247.
[Donta 1970] Donta, S.T.; van Vunakis, H. Chicken pepsinogens and pepsins. Their isolation and properties (1970), Biochemistry, 9, 2791-2797.
[Seijffers 1964] Seijffers, M.J.; Miller, L.L.; Segal, H.L. Partial characterization of human pepsin I, pepsin IIA, pepsin IIB, and pepsin III (1964), Biochemistry, 3, 1203-1209.
[Bohak 1969] Bohak, Z. Purification and characterization of chicken pepsinogen and chicken pepsin (1969), J. Biol. Chem., 244, 4638-4648.
[Bannister 1972] Bannister, D.W.; Burns, A.B. Pepsin treatment of avian skin collagen. Effects on solubility, subunit composition and aggregation properties (1972), Biochem. J., 129, 677-681.
[Green 1973] Green, M.L.; Llewellin, J.M. The purification and properties of a single chicken pepsinogen fraction and the pepsin derived from it (1973), Biochem. J., 133, 105-115.
[Roberts 1978] Roberts, N.B.; Taylor, W.H. The preparation and purification of individual human pepsins by using diethylaminoethyl-cellulose (1978), Biochem. J., 169, 607-615.
[Pohl 1984] Pohl, J.; Zaoral, M.; Jindra, A.; Kostka, V. Purification of pepsins and cathepsin D by affinity chromatography on Sepharose 4B with an immobilized synthetic inhibitor (1984), Anal. Biochem., 139, 265-271.
[Athauda 1989] Athauda, S.B.P.; Tanji, M.; Kageyama, T.; Takahashi, K. A comparative study on the NH2-terminal amino acid sequences and some other properties of six isozymic forms of human pepsinogens and pepsins (1989), J. Biochem., 106, 920-927.
[Shintani 1997] Shintani, T.; NOmura, K.; Ichishima, E. Engineering of porcine pepsin. Alteration of S1 substrate specificity of pepsin to those of fungal aspartic proteinases by site-directed mutagenesis (1997), J. Biol. Chem., 272, 18855-18861.
[Fujinaga 1995] Fujinaga, M.; Chernaia, M.M.; Tarasova, N.I.; Mosimann, S.C.; James, M.N.G. Crystal structure of human pepsin and its complex with pepstatin (1995), Protein Sci., 4, 960-972.
[Ruenwongsa 1975] Ruenwongsa, P.; Chulavatnatol, M. Acidic protease from human seminal plasma. Purification and some properties of active enzyme and of proenzyme (1975), J. Biol. Chem., 250, 7574-7578.
[El-Shamei 1990] El-Shamei, Z.A.; Gouda, A. Studies on chicken pepsin I-isolation and purification (1990), Egypt. J. Food Sci., 18, 245-252.
[Gouda 1990] Gouda, A.; El-Shamei, Z. Studies on chicken pepsin III-Parameters affecting activities and properties of two chicken pepsins (1990), Egypt. J. Food Sci., 18, 201-210.
[Frydlova 2004] Frydlova, J.; Kucerova, Z.; Ticha, M. Affinity chromatography of porcine pepsin and pepsinogen using immobilized ligands derived from the specific substrate for this enzyme (2004), J. Chromatogr. B, 800, 109-114.
[Athauda 2003] Athauda, S.B.; Nishigai, M.; Arakawa, H.; Ikai, A.; Ukai, M.; Takahashi, K. Inhibition of human pepsin and gastricsin by alpha2-macroglobulin (2003), J. Enzyme Inhib. Med. Chem., 18, 219-224.
[Galea 2000] Galea, C.A.; Dalrymple, B.P.; Kuypers, R.; Blakeley, R. Modification of the substrate specificity of porcine pepsin for the enzymatic production of bovine hide gelatin (2000), Protein Sci., 9, 1947-1959.
[Kageyama 2004] Kageyama, T. Role of S1 loop residues in the substrate specificities of pepsin A and chymosin (2004), Biochemistry, 43, 15122-15130.
[Ticu 2004] Ticu, E.L.; Vercaigne-Marko, D.; Huma, A.; Artenie, V.; Toma, O.; Guillochon, D. A kinetic study of bovine haemoglobin hydrolysis by pepsin immobilized on a functionalized alumina to prepare hydrolysates containing bioactive peptides (2004), Biotechnol. Appl. Biochem., 39, 199-208.
[Takagi 2005] Takagi, K.; Teshima, R.; Okunuki, H.; Itoh, S.; Kawasaki, N.; Kawanishi, T.; Hayakawa, T.; Kohno, Y.; Urisu, A.; Sawada, J. Kinetic analysis of pepsin digestion of chicken egg white ovomucoid and allergenic potential of pepsin fragments (2005), Int. Arch. Allergy Immunol., 136, 23-32.
[Carlsen 2004] Carlsen, C.U.; Skibsted, L.H. Myoglobin species with enhanced prooxidative activity is formed during mild proteolysis by pepsin (2004), J. Agric. Food Chem., 52, 1675-1681.
[Kopper 2004] Kopper, R.A.; Odum, N.J.; Sen, M.; Helm, R.M.; Steve Stanley, J.; Wesley Burks, A. Peanut protein allergens: gastric digestion is carried out exclusively by pepsin (2004), J. Allergy Clin. Immunol., 114, 614-618.
[Zhu 2006] Zhu, H.; Hart, C.A.; Sales, D.; Roberts, N.B. Bacterial killing in gastric juice - effect of pH and pepsin on Escherichia coli and Helicobacter pylori (2006), J. Med. Microbiol., 55, 1265-1270.
[Dee 2006] Dee, D.; Pencer, J.; Nieh, M.P.; Krueger, S.; Katsaras, J.; Yada, R.Y. Comparison of solution structures and stabilities of native, partially unfolded and partially refolded pepsin (2006), Biochemistry, 45, 13982-13992.
[Kageyama 2010] Kageyama, H.; Ueda, H.; Tezuka, T.; Ogasawara, A.; Narita, Y.; Kageyama, T.; Ichinose, M. Differences in the P1' substrate specificities of pepsin A and chymosin (2010), J. Biochem., 147, 167-174.
[Filuszova 2009] Filuszova, M.; Kucerova, Z.; Ticha, M. Peptide inhibitor modified magnetic particles for pepsin separation (2009), J. Sep. Sci., 32, 2017-2021.
[Dee 2010] Dee, D.R.; Yada, R.Y. The prosegment catalyzes pepsin folding to a kinetically trapped native state (2010), Biochemistry, 49, 365-371.
[Dee 2009] Dee, D.R.; Filonowicz, S.; Horimoto, Y.; Yada, R.Y. Recombinant prosegment peptide acts as a folding catalyst and inhibitor of native pepsin (2009), Biochim. Biophys. Acta, 1794, 1795-1801.
[Emmambux 2009] Emmambux, M.N.; Taylor, J.R. Properties of heat-treated sorghum and maize meal and their prolamin proteins (2009), J. Agric. Food Chem., 57, 1045-1050.
[de Luis 2010] de Luis, R.; Lavilla, M.; Sanchez, L.; Calvo, M.; Perez, M.D. Pepsin degradation of Cry1A(b) protein purified from genetically modified maize (Zea mays) (2010), J. Agric. Food Chem., 58, 2548-2553.
[Benjakul 2010] Benjakul, S.; Thiansilakul, Y.; Visessanguan, W.; Roytrakul, S.; Kishimura, H.; Prodpran, T.; Meesane, J. Extraction and characterisation of pepsin-solubilised collagens from the skin of bigeye snapper (Priacanthus tayenus and Priacanthus macracanthus) (2010), J. Sci. Food Agric., 90, 132-138.
[Dee 2011] Dee, D.R.; Myers, B.; Yada, R.Y. Dynamics of thermodynamically stable, kinetically trapped, and inhibitor-bound states of pepsin (2011), Biophys. J., 101, 1699-1709.
[Johnston 2018] Johnston, N.; Dettmar, P.W.; Ondrey, F.G.; Nanchal, R.; Lee, S.H.; Bock, J.M. Pepsin biomarker, mediator, and therapeutic target for reflux and aspiration (2018), Ann. N. Y. Acad. Sci., 1434, 282-289 .
[Qian 2017] Qian, J.; Ito, S.; Satoh, J.; Geng, H.; Tanaka, K.; Hattori, S.; Kojima, K.; Takita, T.; Yasukawa, K. The cleavage site preference of the porcine pepsin on the N-terminal alpha1 chain of bovine type I collagen a focal analysis with mass spectrometry (2017), Biosci. Biotechnol. Biochem., 81, 514-522 .
[Miura 2015] Miura, Y.; Kageyama, T.; Moriyama, A. Pepsinogens and pepsins from largemouth bass, Micropterus salmoides purification and characterization with special reference to high proteolytic activities of bass enzymes (2015), Comp. Biochem. Physiol. B, 183, 42-48 .
[Miura 2016] Miura, Y.; Suzuki-Matsubara, M.; Kageyama, T.; Moriyama, A. Structure, molecular evolution, and hydrolytic specificities of largemouth bass pepsins (2016), Comp. Biochem. Physiol. B, 192, 49-59 .
[Petersen 2018] Petersen, K.U. Pepsin and its importance for functional dyspepsia relic, regulator or remedy? (2018), Dig. Dis., 36, 98-105 .
[Wald 2016] Wald, M.; Rehbein, H.; Beermann, C.; Bussmann, B.; Schwarz, K. Purification and characterization of pepsinogen and pepsin from the stomach of rainbow trout (Oncorhynchus mykiss) (2016), Eur. Food Res. Technol., 242, 1925-1935 .
[Luo 2018] Luo, Q.; Chen, D.; Boom, R.M.; Janssen, A.E.M. Revisiting the enzymatic kinetics of pepsin using isothermal titration calorimetry (2018), Food Chem., 268, 94-100 .
[Li 2018] Li, C.; Huang, Z.; Dong, L.; Liu, X. Improvement of enzymological properties of pepsin by chemical modification with chitooligosaccharides (2018), Int. J. Biol. Macromol., 118, 216-227 .
[Ying 2015] Ying, M.; Huang, F.; Ye, H.; Xu, H.; Shen, L.; Huan, T.; Huang, S.; Xie, J.; Tian, S.; Hu, Z.; He, Z.; Lu, J.; Zhou, K. Study on interaction between curcumin and pepsin by spectroscopic and docking methods (2015), Int. J. Biol. Macromol., 79, 201-208 .
[Li 2016] Li, X.; Geng, M. Probing the binding of procyanidin B3 to trypsin and pepsin A multi-technique approach (2016), Int. J. Biol. Macromol., 85, 168-178 .
[He 2016] He, J.; Ma, X.; Wang, Q.; Huang, Y.; Li, H. Probing the interaction between acotiamide hydrochloride and pepsin by multispectral methods, electrochemical measurements, and docking studies (2016), J. Biochem. Mol. Toxicol., 30, 350-359 .
[Qian 2016] Qian, J.; Okada, Y.; Ogura, T.; Tanaka, K.; Hattori, S.; Ito, S.; Satoh, J.; Takita, T.; Yasukawa, K. Kinetic analysis of the digestion of bovine type I collagen telopeptides with porcine pepsin (2016), J. Food Sci., 81, C27-C34 .
[Xiang 2016] Xiang, Y.; Song, J.; Zhang, Y.; Yang, D.C.; Guan, Z.; He, Y.H. Enzyme-catalyzed asymmetric domino thia-Michael/aldol condensation using pepsin (2016), J. Org. Chem., 81, 6042-6048 .
[Mune Mune 2017] Mune Mune, M.A.; Minka, S.R. Production and characterization of cowpea protein hydrolysate with optimum nitrogen solubility by enzymatic hydrolysis using pepsin (2017), J. Sci. Food Agric., 97, 2561-2568 .
[Elbarbary 2019] Elbarbary, H.A.; Ejima, A.; Sato, K. Generation of antibacterial peptides from crude cheese whey using pepsin and rennet enzymes at various pH conditions (2019), J. Sci. Food Agric., 99, 555-563 .
[Gtari 2017] Gtari, W.; Bey, H.; Aschi, A.; Bitri, L.; Othman, T. Impact of macromolecular crowding on structure and properties of pepsin and trypsin (2017), Mater. Sci. Eng. C, 72, 98-105 .
[Wang 2017] Wang, J.; Bai, T.; Ma, Y.; Ma, H. Effect of high-pressure treatment on catalytic and physicochemical properties of pepsin (2017), Molecules, 22, 1659 .
[Zeng 2015] Zeng, H.J.; Yang, R.; Liang, H.; Qu, L.B. Molecular interactions of flavonoids to pepsin Insights from spectroscopic and molecular docking studies (2015), Spectrochim. Acta A. Mol. Biomol. Spectrosc., 151, 576-590 .
[Li 2015] Li, L.; Yang, D.; Guan, Z.; He, Y. Pepsin-catalyzed direct asymmetric aldol reactions for the synthesis of vicinal diol compounds (2015), Tetrahedron, 71, 1659-1667 .